# Glucarpidase (INN)
KEGG drug D10260
Also called: Glucarpidase (genetical recombination) (JAN); Voraxaze (TN); Megludase (TN)

Properties:
  Formula: C3670H5926N10114O1140S12
  Exact mass: 210257.3291
  Mol weight: 210341.62
  Type: Peptide
  Sequence: MRPSIHRTAI AAVLATAFVA GTALAQKRDN VLFQAATDEQ PAVIKTLEKL VNIETGTGDA EGIAAAGNFL EAELKNLGFT VTRSKSAGLV VGDNIVGKIK GRGGKNLLLM SHMDTVYLKG ILAKAPFRVE GDKAYGPGIA DDKGGNAVIL HTLKLLKEYG VRDYGTITVL FNTDEEKGSF GSRDLIQEEA KLADYVLSFE PTSAGDEKLS LGTSGIAYVQ VNITGKASHA GAAPELGVNA LVEASDLVLR TMNIDDKAKN LRFNWTIAKA GNVSNIIPAS ATLNADVRYA RNEDFDAAMK TLEERAQQKK LPEADVKVIV TRGRPAFNAG EGGKKLVDKA VAYYKEAGGT LGVEERTGGG TDAAYAALSG KPVIESLGLP GFGYHSDKAE YVDISAIPRR LYMARRLIMD LGAGK

Efficacy:
  Antidote (methotrexate concentrations)

Classification:
  Anatomical Therapeutic Chemical (ATC) classification > V VARIOUS > V03 ALL OTHER THERAPEUTIC PRODUCTS > V03A ALL OTHER THERAPEUTIC PRODUCTS > V03AF Detoxifying agents for antineoplastic treatment > V03AF09 Glucarpidase
  Therapeutic category of drugs in Japan > 3  Agents affecting metabolism > 39  Other agents affecting metabolism > 392  Antidotes > 3929  Others
  New drug approvals in the USA [br08319.html] > New molecular entities and new therapeutic biological products
  New drug approvals in Europe [br08329.html] > European public assessment reports (EPAR) authorised medicine
  New drug approvals in Japan [br08318.html] > Drugs with new active ingredients
  New drug approvals in the USA, Europe and Japan [br08328.html] > Approval dates by FDA, EMA and PMDA

Comment:
  Treatment of toxic plasma (methotrexate concentrations)
  Therapeutic category: 3929
  ATC code: V03AF09
  Product: D10260<JP/US>

Cross-references:
  CAS: 9074-87-7
  PubChem: 163312291
